EC 1.14.13.40: anthraniloyl-CoA monooxygenase

Other names: 2-aminobenzoyl-CoA monooxygenase/reductase
Class: Oxidoreductases (EC 1.-.-.-) > Acting on paired donors, with incorporation or reduction of molecular oxygen. The oxygen incorporated need not be derived from O2 (EC 1.14.-.-) > With NADH or NADPH as one donor, and incorporation of one atom of oxygen (EC 1.14.13.-)
Reaction catalysed:
- anthraniloyl-CoA + 2 NADPH + O2 + 2 H(+) = 2-amino-5-oxocyclohex-1-enecarbonyl-CoA + 2 NADP(+) + H2O
- anthraniloyl-CoA + 2 NADH + O2 + 2 H(+) = 2-amino-5-oxocyclohex-1-enecarbonyl-CoA + 2 NAD(+) + H2O
Rhea reactions: anthraniloyl-CoA + 2 NADPH + O2 + 2 H(+) = 2-amino-5-oxocyclohex-1-enecarbonyl-CoA + 2 NADP(+) + H2O (RHEA:15993); anthraniloyl-CoA + 2 NADH + O2 + 2 H(+) = 2-amino-5-oxocyclohex-1-enecarbonyl-CoA + 2 NAD(+) + H2O (RHEA:15997)
Comments:
- The non-aromatic product is unstable and releases CO2 and NH3, forming 1,4-cyclohexanedione.
